One subsystem of iCN900, a genome-scale metabolic model of Clostridioides difficile 630: 15 reactions and 21 genes.

1. Thiamine kinase, EC 2.7.1.89
   ATP + Thiamin => ADP + H+ + Thiamin monophosphate  (cytosol)

2. Thiamine-phosphate kinase, EC 2.7.4.16
   ATP + Thiamin monophosphate => ADP + Thiamine diphosphate  (cytosol)

3. X5TDG
   3 H+ + Thiamine diphosphate + D-Xylulose 5-phosphate => Alpha,beta-dihydroxyethyl-TPP + Glyceraldehyde 3-phosphate  (cytosol)
   Genes: tkt1 or tkt' or tkt3 or tkt2

4. 1-deoxy-D-xylulose 5-phosphate synthase, EC 2.2.1.7
   Glyceraldehyde 3-phosphate + H+ + Pyruvate => CO2 + 1-deoxy-D-xylulose 5-phosphate  (cytosol)
   Genes: dxs

5. M45TB
   L-Cysteine + Glyceraldehyde 3-phosphate + Glycine + Pyruvate => 4-Methyl-5-(2-hydroxyethyl)-thiazole + L-Alanine + CO2 + H2O + Phosphate  (cytosol)
   Genes: (thiF and thiS and thiG and thiH and thiI) or (thiF and thiS and thiG and thiH and thiI)

6. Hydroxyethylthiazole kinase, EC 2.7.1.50
   4-Methyl-5-(2-hydroxyethyl)-thiazole + ATP => 4-Methyl-5-(2-phosphoethyl)-thiazole + ADP + H+  (cytosol)
   Genes: thiM or thiH

7. Thiamine-phosphate diphosphorylase, EC 2.5.1.3
   2-Methyl-4-amino-5-hydroxymethylpyrimidine diphosphate + 4-Methyl-5-(2-phosphoethyl)-thiazole + H+ => Diphosphate + Thiamin monophosphate  (cytosol)
   Genes: thiE or thiE2

8. S7PTDG
   3 H+ + Sedoheptulose 7-phosphate + Thiamine diphosphate => Alpha,beta-dihydroxyethyl-TPP + Alpha-D-Ribose 5-phosphate  (cytosol)
   Genes: tkt1 or tkt' or tkt3 or tkt2

9. Thiamine diphosphokinase, EC 2.7.6.2
   ATP + Thiamin => AMP + H+ + Thiamine diphosphate  (cytosol)
   Genes: thiN or CD630_12150

10. TYRL_2
   S-Adenosyl-L-methionine + Reduced electron acceptor + H+ + L-Tyrosine => 5'-Deoxyadenosine + Oxidized electron acceptor + 2-iminoacetate + 4-methylphenol + L-Methionine  (cytosol)
   Genes: thiH or thiH

11. PPS2
   5-amino-1-(5-phospho-D-ribosyl)imidazole + S-Adenosyl-L-methionine => 2-Methyl-4-amino-5-hydroxymethylpyrimidine diphosphate + Carbon monoxide + Deoxyadenosine + Formate + L-Methionine  (cytosol)
   Genes: thiC

12. PPS5
   5-amino-1-(5-phospho-D-ribosyl)imidazole + S-Adenosyl-L-methionine => 2-Methyl-4-amino-5-hydroxymethylpyrimidine diphosphate + Carbon monoxide + 5'-Deoxyadenosine + Formate + L-Methionine  (cytosol)
   Genes: thiC

13. MX15PSL
   2 hydroxy 3 keto 5 methylthiopentenyl 1 phosphate + H+ => Methanethiol + 1-deoxy-D-xylulose 5-phosphate  (cytosol)

14. Phosphomethylpyrimidine kinase, EC 2.7.4.7
   4-Amino-2-methyl-5-phosphomethylpyrimidine + ATP => 2-Methyl-4-amino-5-hydroxymethylpyrimidine diphosphate + ADP  (cytosol)
   Genes: CD630_13530 or rsiV or thiD

15. DAPAL_1
   2,3-diaminopropionate + H2O => Ammonium + Pyruvate  (cytosol)
   Genes: dpaL or dpaL1

Genes: dxs, thiF, thiS, thiG, thiH, thiI, thiN, CD630_12150, tkt1, tkt', tkt3, tkt2, thiM, thiE, thiE2, thiC, CD630_13530, rsiV, thiD, dpaL, dpaL1

Subsystem: Thiamine metabolism